MNXR99362: Beta oxidation of long chain fatty acid

Reaction: NADH (MNXM10) + acetyl-CoA (MNXM1104266) + C22:1 fatty acyl-coa (MNXM164621) + H2O2 (MNXM732620) = (15Z)-tetracosenoyl-CoA (MNXM1103643) + CoA (MNXM727276) + O2 (MNXM735438) + NAD(+) (MNXM8) + H2O (WATER)
Not balanced or not checked.

The same reaction in each source database:
- BiGG FAOXC241221x (Beta oxidation of long chain fatty acid): Acetyl-CoA + Hydrogen peroxide + H+ + Nicotinamide adenine dinucleotide - reduced + C22:1 fatty acyl-coa = Coenzyme A + H2O H2O + Nicotinamide adenine dinucleotide + O2 O2 + Nervonyl coenzyme A
